1,4-lactonase
Rhea reaction RHEA:12745

Enzyme classification: EC 3.1.1.25, 1,4-lactonase
Equation: a 1,4-lactone + H2O = a 4-hydroxyacid + H(+)
Left side:
- a 1,4-lactone [γ-lactone]: CHEBI:37581; formula C4H3O2R3, charge 0; SMILES *C1OC(=O)C(*)C1*
- H2O [water]: CHEBI:15377; formula H2O, charge 0; SMILES O
Right side:
- a 4-hydroxyacid [4-hydroxy monocarboxylic acid anion]: CHEBI:136596; formula C4H4O3R3, charge -1; SMILES *C(O)C(*)C(*)C(=O)[O-]
- H(+) [hydron]: CHEBI:15378; formula H, charge 1; SMILES [H+]
Reaction SMILES (left to right): *C1OC(=O)C(*)C1*.[H]O[H]>>*C(O)C(*)C(*)C(=O)[O-].[H+]
Status: approved, chemically balanced.
Gene Ontology function: GO:0050490 1,4-lactonase activity
Cross-references: MetaCyc 14-LACTONASE-RXN; KEGG R03708
General form of 3 reaction(s):
- D-galactono-1,4-lactone + H2O = D-galactonate + H(+) (RHEA:44900)
- D-xylono-1,4-lactone 5-phosphate + H2O = 5-phospho-D-xylonate + H(+) (RHEA:52644)
- L-arabino-1,4-lactone 5-phosphate + H2O = 5-phospho-L-arabinonate + H(+) (RHEA:52648)

Enzymes curated in Swiss-Prot (2 proteins, 2 organisms):
- Mycoplasmopsis agalactiae (strain NCTC 10123 / CIP 59.7 / PG2) (Mycoplasma agalactiae): MAG6390, Phospho-furanose lactonase (A5IZ80; experimental; PMID:24955762)
- Mycoplasmopsis synoviae (strain 53) (Mycoplasma synoviae): MS53_0025, Phospho-furanose lactonase (Q4A724; experimental; PMID:24955762)

Literature: PMID:4958984, PMID:4958985, PMID:24955762
